# spliceosome associated factor 3, U4/U6 recycling protein
KEGG ortholog K22611
Symbol: SART3, TIP110

[Functional classification]
  KEGG Orthology (KO) > Brite Hierarchies > Protein families: genetic information processing > Spliceosome
  KEGG Orthology (KO) > Brite Hierarchies > Protein families: genetic information processing > Chromosome and associated proteins
  Spliceosome > Complex B > U4/U6.U5 tri-snRNP components > U4/U6 snRNP specific factors
  Chromosome and associated proteins > Eukaryotic type > Histone modification proteins > Other histone modification proteins

[Genes in model organisms]
  Homo sapiens (human): SART3
  Mus musculus (house mouse): Sart3
  Drosophila melanogaster (fruit fly): Rnp4F
  Caenorhabditis elegans (nematode): sart-3
  Arabidopsis thaliana (thale cress): EMB140
  Rattus norvegicus (rat): Sart3
  Danio rerio (zebrafish): sart3
  Schizosaccharomyces pombe (fission yeast): prp24
  Oryza sativa japonica (Japanese rice): 4344498

[Cross-references]
  COG: COG0724
  GO: 0017070 0030621 0030624 1990381

[References]
  Liu Y et al. HIV-1 Tat protein-mediated transactivation of the HIV-1 long terminal repeat promoter is potentiated by a novel nuclear Tat-interacting protein of 110 kDa, Tip110. J Biol Chem 277:23854-63 (2002) doi:10.1074/jbc.M200773200
  Long L et al. The U4/U6 recycling factor SART3 has histone chaperone activity and associates with USP15 to regulate H2B deubiquitination. J Biol Chem 289:8916-30 (2014) doi:10.1074/jbc.M114.551754
  Bell M et al. p110, a novel human U6 snRNP protein and U4/U6 snRNP recycling factor. EMBO J 21:2724-35 (2002) doi:10.1093/emboj/21.11.2724
